[NiFe]-hydrogenase Ni-C state (cpd48842) in ModelSEED biochemistry

formula C3H6FeN2NiOR4S4, charge 5; SMILES *[SH]~[Ni+3]12(~[SH]*)[H-]~[Fe+2](~[CH]#N)(~[CH]#N)(~[CH]#[O+])(~[S]1*)~[S]2*

MetaCyc Ni-C

Formed in:
- H+ + Acceptor + [NiFe]-hydrogenase Ni-R state <=> RH + [NiFe]-hydrogenase Ni-C state (rxn57876)
Consumed in:
- Acceptor + [NiFe]-hydrogenase Ni-C state <=> RH + [NiFe]-hydrogenase Ni-SIa state (rxn57596)